A KEGG ortholog group

Pathways:
* ABC transporters (map02010)

Functional classification:
* KEGG Orthology (KO) > Brite Hierarchies > Protein families: signaling and cellular processes > Transporters
* Transporters > ABC transporters, prokaryotic type > Phosphate and amino acid transporters > Putative lysine/arginine/ornithine/histidine/octopine transporter

This ortholog is putative lysine/arginine/ornithine/histidine/octopine transport system substrate-binding protein.
KEGG ortholog K23055

Genes in model organisms:
* Pseudomonas aeruginosa PAO1: PA5153

Cross-references:
* COG: COG0834
* TC: 3.A.1.3.23

References:
* Lu CD et al. Transcriptome analysis of the ArgR regulon in Pseudomonas aeruginosa. J Bacteriol 186:3855-61 (2004) doi:10.1128/JB.186.12.3855-3861.2004
* Johnson DA et al. High-throughput phenotypic characterization of Pseudomonas aeruginosa membrane transport genes. PLoS Genet 4:e1000211 (2008) doi:10.1371/journal.pgen.1000211
